Caption: Schematic overview of the mechanism underlying the inhibitory effect of DHA bioactive oxylipins, 11-HDHA and 14-HDHA, on platelet activation and thrombus formation. In platelets, 12-LOX metabolizes free DHA into 11-HpDHA and 14-HpDHA, which are immediately reduced to the bioactive oxylipins, 11-HDHA and 14-HDHA. Both oxylipins activate protein kinase A (PKA), which phosphorylates a number of proteins, including vasodilator-stimulated phosphoprotein (VASP), leading to inhibition of α-granule release, platelet activation and thrombus formation in response to collagen.
Paper: DHA 12-LOX-derived oxylipins regulate platelet activation and thrombus formation through a PKA-dependent signaling pathway. Adriana Yamaguchi, et al. J Thromb Haemost. ;19(3):839-851. PMC7925359, F7
Pathway figure: DHA and oxylipin regulation of platelet function and clot formation:
